ARO7 (SGD:S000006264)
Organism: Saccharomyces cerevisiae S288C
Type: Gene Ontology causal activity model

Annotated activities:
- ARO7 has chorismate mutase activity [direct assay: PMID 3027508]
- ARO7 acts in L-tyrosine biosynthetic process [mutant phenotype: PMID 3027508]
- ARO7 acts in L-phenylalanine biosynthetic process [mutant phenotype: PMID 3027508]
Other statements:
- ARO7 (located in cytoplasm) [high throughput direct assay: PMID 14562095]
- ARO7 (located in nucleus) [high throughput direct assay: PMID 14562095]